MNXR150405: (E)-nonaprenyl-diphosphate:isopentenyl-diphosphate nonaprenyltranstransferase

Reaction: diphosphate (MNXM11) + di-trans,poly-cis-decaprenyl diphosphate (MNXM1371343) = all-trans-nonaprenyl diphosphate (MNXM741170) + isopentenyl diphosphate (MNXM83)
Mass and charge balanced.
Compounds:
- diphosphate (MNXM11; chebi:33019), HO7P2, charge -3, SMILES [H]OP(=O)([O-])OP(=O)([O-])[O-]
- di-trans,poly-cis-decaprenyl diphosphate (MNXM1371343; metacycM:CPD-9452), C50H81O7P2, charge -3, SMILES CC(C)=CCC/C(C)=C/CC/C(C)=C/CC/C(C)=C\CC/C(C)=C\CC/C(C)=C\CC/C(C)=C\CC/C(C)=C\CC/C(C)=C\CC/C(C)=C\COP(=O)([O-])OP(=O)([O-])[O-]
- all-trans-nonaprenyl diphosphate (MNXM741170; chebi:58391), C45H73O7P2, charge -3, SMILES CC(C)=CCC/C(C)=C/CC/C(C)=C/CC/C(C)=C/CC/C(C)=C/CC/C(C)=C/CC/C(C)=C/CC/C(C)=C/CC/C(C)=C/COP(=O)([O-])OP(=O)([O-])[O-]
- isopentenyl diphosphate (MNXM83; chebi:128769), C5H9O7P2, charge -3, SMILES C=C(C)CCOP(=O)([O-])OP(=O)([O-])[O-]
EC numbers: 2.5.1.-

The same reaction in each source database:
- ModelSEED rxn14012 ((E)-nonaprenyl-diphosphate:isopentenyl-diphosphate nonaprenyltranstransferase; (E)-nonaprenyl-diphosphate:isopentenyl-diphosphatenonaprenyltranstransferase; R08747; all-trans-nonaprenyl-diphosphate:isopentenyl-diphosphate nonaprenyltranstransferase; all-trans-nonaprenyl-diphosphate:isopentenyl-diphosphatenonaprenyltranstransferase): Isopentenyldiphosphate + Solanesyl diphosphate = PPi + H+ + all trans Decaprenyl diphosphate
